MNXR110414: reaction in the MetaNetX namespace

Reaction: butanoyl-CoA + 7 malonyl-CoA + Acyl-carrier protein = 7 CO2 + 3,5,7,9,11,13,15-Heptaoxo-octadecanoyl-[acp] + 7 CoA
Not balanced or not checked.
EC numbers: 2.3.1.-

The same reaction in each source database:
- KEGG R06637: Butanoyl-CoA + 7 Malonyl-CoA + Acyl-carrier protein <=> 3,5,7,9,11,13,15-Heptaoxo-octadecanoyl-[acp] + 7 CO2 + 7 CoA
